Lysine metabolism in an organism that the file does not name
Subsystem of OptFlux repository model iFF708, a genome-scale metabolic model of an organism that the file does not name. It holds 9 reactions.

reaction | equation | compartment | EC | gene rule | PMID
U49_: 2-methylcitrate dehydratase | homocitrate <=> but-1-ene-1,2,4-tricarboxylate | mitochondria | - | - | -
LYS4: Homoaconitase, mitochondrial | homoisocitrate <=> but-1-ene-1,2,4-tricarboxylate | mitochondria | - | - | -
LYS12: Homoisocitrate dehydrogenase, mitochondrial | homoisocitrate + NAD(+) <=> 2-oxoadipate + NADH + CO2 | mitochondria | - | - | -
U50_: Non-enzymatic reaction | oxaloglutarate <=> 2-oxoadipate + CO2 | mitochondria | - | - | -
U51_: 2-aminoadipate transaminase | L-glutamate + 2-oxoadipate <=> L-2-aminoadipate + 2-oxoglutarate | cytosol | - | - | -
LYS2_1: L-aminoadipate-semialdehyde dehydrogenase | NADPH + L-2-aminoadipate + ATP => diphosphate + L-2-aminoadipate 6-semialdehyde + AMP + NADP(+) | cytosol | - | - | -
LYS9: Saccharopine dehydrogenase [NADP+, L-glutamate-forming] | NADPH + L-glutamate + L-2-aminoadipate 6-semialdehyde <=> L-saccharopine + NADP(+) | cytosol | - | - | -
LYS1: Saccharopine dehydrogenase [NAD+, L-lysine-forming] | L-saccharopine + NAD(+) <=> L-lysine + 2-oxoglutarate + NADH | cytosol | - | - | -
LYS2_2: L-aminoadipate-semialdehyde dehydrogenase | L-2-aminoadipate + ATP + NADH => diphosphate + L-2-aminoadipate 6-semialdehyde + NAD(+) + AMP | cytosol | - | - | -